GA in alleviating cerebral ischemic injury
Ganoderic Acids Alleviate Neuroinflammation by Targeting Myeloid Differentiation Factor 2 for Ischemic Stroke Therapy. Ang Ma, et al. Exploration (Beijing). 2026 Feb;6(1). PMC12970185, F11

Proposed mechanism of GA in alleviating cerebral ischemic injury. GA monomers interact directly with MD2, preventing the dimerization of MD2 and TLR4, as well as the subsequent activation of downstream MAPK and NF‐κB signaling pathways. This process lowers inflammatory mediator production and reduces microglial overactivation

Text mining of the figure suggests these Homo sapiens genes: TLR4, TIRAP, MYD88
Text mining of the figure suggests these Mus musculus genes: Tlr4, Tirap, Myd88
